Organism: Rhizobium etli (strain CIAT 652)

Sub-pathway: betaine aldehyde from choline (cytochrome c reductase route)
Step 1 of 1: Oxygen-dependent choline dehydrogenase, gene betA (RHECIAT_CH0001219), UniProt B3PTE0, EC 1.1.99.1, 1.2.1.8
  choline + A = betaine aldehyde + AH2 [RHEA:17433]
  betaine aldehyde + NAD(+) + H2O = glycine betaine + NADH + 2 H(+) [RHEA:15305]
  Cofactors: FAD
  Function: Involved in the biosynthesis of the osmoprotectant glycine betaine. Catalyzes the oxidation of choline to betaine aldehyde and betaine aldehyde to glycine betaine at the same rate.
  Evidence for the pathway: by sequence model

Sub-pathway: betaine from betaine aldehyde
Step 1 of 1: Betaine aldehyde dehydrogenase, gene betB (RHECIAT_CH0001220), UniProt B3PTE1, EC 1.2.1.8
  betaine aldehyde + NAD(+) + H2O => glycine betaine + NADH + 2 H(+) [RHEA:15305]
  Cofactors: K(+)
  Evidence for the pathway: by sequence model

Pathway: betaine biosynthesis via choline pathway (amine and polyamine biosynthesis) in Rhizobium etli (strain CIAT 652).
